MNXR102467: Delta5 desaturase (18:0/18:3(5Z,9Z,12Z))

Reaction: 2 NADH (MNXM10) + Phosphatidylethanolamine (18:0/18:2(9Z,12Z)) (MNXM146443) + O2 (MNXM735438) = Phosphatidylethanolamine (18:0/18:3(5Z,9Z,12Z)) (MNXM145916) + 2 NAD(+) (MNXM8) + 2 H2O (WATER)
Not balanced or not checked.

The same reaction in each source database:
- BiGG PED5DS1801835Z9Z12Z (Delta5 desaturase (18:0/18:3(5Z,9Z,12Z))): 2 H2O H2O + 2 Nicotinamide adenine dinucleotide + Phosphatidylethanolamine (18:0/18:3(5Z,9Z,12Z)) = 2 Nicotinamide adenine dinucleotide - reduced + O2 O2 + Phosphatidylethanolamine (18:0/18:2(9Z,12Z))
- ModelSEED rxn35011 (delta5 desaturase (18:0/18:3(5Z,9Z,12Z)); R_PED5DS1801835Z9Z12Z): 2 NADH + O2 + 2 H+ + phosphatidylethanolamine (18:0/18:2(9Z,12Z)) = 2 H2O + 2 NAD + phosphatidylethanolamine (18:0/18:3(5Z,9Z,12Z))
